Pathway figure: Trafficking pathways of E-cadherin
Paper: Adherens Junctions on the Move—Membrane Trafficking of E-Cadherin. Lena Brüser, et al. Cold Spring Harb Perspect Biol. 2017 Mar;9(3):a029140. PMC5334258, F3
Candidate Homo sapiens genes, from OCR of the figure and alias matching: CDH1, CCV, SNX1, NOSTRIN, VPS35, SCRIB

Caption: Trafficking pathways of E-cadherin. E-cadherin can undergo either clathrin-dependent or independent endocytosis. Internalized E-cadherin traffic through different endosomal compartments. Numerous molecules and endocytic machineries determine the fate of E-cadherin either to endosomal recycling back to the plasma membrane or to lysosomal degradation. Polarized sorting in both the biosynthetic pathway from the trans-Golgi network and recycling endosomes requires vesicle carriers such as AP-1 as discussed in the main text.
